# Labetalol (INN)
KEGG drug D08106

Properties:
Formula: C19H24N2O3
Exact mass: 328.1787
Mol weight: 328.40

Efficacy:
Antihypertensive, alpha1/beta-Adrenergic receptor antagonist

Targets:
ADRA1
ADRB1
ADRB2

Pathways of the targets:
Calcium signaling pathway (hsa04020)
cGMP-PKG signaling pathway (hsa04022)
cAMP signaling pathway (hsa04024)
Neuroactive ligand-receptor interaction (hsa04080)
Adrenergic signaling in cardiomyocytes (hsa04261)
Vascular smooth muscle contraction (hsa04270)

Class:
Cardiovascular agent
DG01466  Adrenergic receptor antagonist
DG03180  alpha1 and beta-Adrenergic receptor antagonist
DG03231  Antihypertensive
DG03180  alpha1 and beta-Adrenergic receptor antagonist

Classification:
Anatomical Therapeutic Chemical (ATC) classification > C CARDIOVASCULAR SYSTEM > C07 BETA BLOCKING AGENTS > C07A BETA BLOCKING AGENTS > C07AG Alpha and beta blocking agents > C07AG01 Labetalol
Drug groups > Cardiovascular agent > DG01466  Adrenergic receptor antagonist > DG03180  alpha1 and beta-Adrenergic receptor antagonist > DG00320  Labetalol
Drug groups > Cardiovascular agent > DG03231  Antihypertensive > DG03180  alpha1 and beta-Adrenergic receptor antagonist > DG00320  Labetalol
Target-based classification of drugs > G Protein-coupled receptors > Rhodopsin family > Adrenaline > ADRA1
Target-based classification of drugs > G Protein-coupled receptors > Rhodopsin family > Adrenaline > ADRB1
Target-based classification of drugs > G Protein-coupled receptors > Rhodopsin family > Adrenaline > ADRB2

Comment:
Same as: C07063
ATC code: C07AG01
Chemical structure group: DG00320
Product (DG00320): D00600<JP/US>

Cross-references:
CAS: 36894-69-6
PubChem: 96024796
ChEBI: 6343
LigandBox: D08106
J-GLOBAL: J19.703C
